MNXR141638: thermolysin

Reaction: Benzyloxycarbonyl-Phe + alanylalanine = Benzyloxycarbonyl-Phe-Ala-Ala + H2O
Not balanced or not checked.
Compounds:
- Benzyloxycarbonyl-Phe (MNXM162525; sabiorkM:29323)
- alanylalanine (MNXM739337; chebi:140570), C6H12N2O3, charge 0, SMILES CC(N)C(=O)NC(C)C(=O)O
- Benzyloxycarbonyl-Phe-Ala-Ala (MNXM167223; sabiorkM:29548)
- H2O (WATER; mnx:WATER), H2O, charge 0, SMILES [H]O[H]
EC numbers: 3.4.24.27 (thermolysin)

The same reaction in each source database:
- SABIO-RK 13867: H2O + Benzyloxycarbonyl-Phe-Ala-Ala = Ala-Ala + Benzyloxycarbonyl-Phe
